One subsystem of Human-GEM, a genome-scale metabolic model of Homo sapiens: 52 reactions and 30 genes.

1. 3-hydroxy-3-methylglutaryl-CoA synthase (acetoacetyl-CoA), EC 2.3.3.10
   acetoacetyl-CoA + acetyl-CoA + H2O -> CoA + H+ + HMG-CoA  (cytosol)
   Genes: HMGCS1
   Evidence: PMID 7913309, 11087424, 11108725, 1358203, 7893153

2. ATP:(R)-5-diphosphomevalonate carboxy-lyase (adding ATP, EC 4.1.1.33
   (R)-5-diphosphomevalonate + ATP -> ADP + CO2 + isopentenyl-pPP + Pi  (cytosol)
   Genes: MVD
   Evidence: PMID 8626466, 11108725, 12121718, 12520181, 12736493, 12913254, 14972328, 15467276, 17180682, 9375384

3. Dimethylallyl-diphosphate:isopentenyl-diphosphate dimethylallyltranstransferase, EC 2.5.1.1, 2.5.1.10, 2.5.1.29
   dimethylallyl-PP + isopentenyl-pPP -> geranyl-PP + PPi  (cytosol)
   Genes: GGPS1 or FDPS
   Evidence: PMID 10026212, 9741684, 16684881, 11108725, 12121718, 17180682, 7295734, 8119922, 8188698

4. Geranyl-diphosphate:isopentenyl-diphosphate geranyltrans-transferase, EC 2.5.1.1, 2.5.1.10, 2.5.1.29
   geranyl-PP + isopentenyl-pPP -> farnesyl-PP + PPi  (cytosol)
   Genes: GGPS1 or FDPS
   Evidence: PMID 10026212, 9741684, 16684881, 11108725, 12121718, 17180682, 7295734, 8119922, 8188698

5. Farnesyltranstransferase, EC 2.5.1.29
   farnesyl-PP + isopentenyl-pPP -> PPi + 2-Trans,6-Trans,10-Trans-Geranylgeranyl Diphosphate  (cytosol)
   Genes: GGPS1
   Evidence: PMID 17477828, 17477829

6. cytochrome P450 (provitamin D3), EC 1.14.15.15
   H+ + NADH + O2 + provitamin D3 -> 27alpha-hydroxy-7-dehydrocholesterol + H2O + NAD+  (cytosol)
   Genes: CYP27A1
   Evidence: PMID 11254748, 12581873

7. 24-dehydrocholesterol reductase (zymosterol), EC 1.3.1.72
   H+ + NADPH + zymosterol -> cholestenol + NADP+  (cytosol)
   Genes: DHCR24
   Evidence: PMID 12162789, 9291139, 9638657

8. (S)-3-hydroxy-3-methylglutaryl-CoA acetoacetate-lyase (acetyl-CoA-forming), EC 4.1.3.4
   HMG-CoA -> acetoacetate + acetyl-CoA  (mitochondria)
   Genes: HMGCL or HMGCLL1
   Evidence: PMID 8440722, 164460

9. Acetoacetate:CoA ligase (AMP-forming), EC 6.2.1.16
   acetoacetate + ATP + CoA -> acetoacetyl-CoA + AMP + PPi  (mitochondria)
   Genes: AACS
   Evidence: PMID 4073493

10. acetyl-CoA:acetyl-CoA C-acetyltransferase, EC 2.3.1.9
   acetoacetyl-CoA + CoA <-> 2 acetyl-CoA  (peroxisome)
   Genes: ACAT2
   Evidence: PMID 10064897, 10806397, 1121274, 11330060, 15733928, 1679347, 16927236, 17236799, 1735445, 1979337, 3194209, 6131897, 6378901, 7911016, 8241273

11. (R)-Mevalonate:NADP+ oxidoreductase (CoA acylating), EC 1.1.1.34
   2 H+ + HMG-CoA + 2 NADPH -> (R)-mevalonate + CoA + 2 NADP+  (peroxisome)
   Genes: HMGCR
   Evidence: PMID 10698924, 11108725, 12454262, 3745272, 3883347

12. Mevalonate Kinase (ATP), EC 2.7.1.36
   (R)-mevalonate + ATP -> (R)-5-phosphomevalonate + ADP + H+  (peroxisome)
   Genes: MVK
   Evidence: PMID 11111079

13. Phosphomevalonate Kinase, EC 2.7.4.2
   (R)-5-phosphomevalonate + ATP -> (R)-5-diphosphomevalonate + ADP  (peroxisome)
   Genes: PMVK
   Evidence: PMID 11111079

14. Diphosphomevalonate Decarboxylase, EC 4.1.1.33
   (R)-5-diphosphomevalonate + ATP -> ADP + CO2 + isopentenyl-pPP + Pi  (peroxisome)
   Genes: MVD
   Evidence: PMID 8188698

15. Dimethylallyltranstransferase, EC 2.5.1.1
   dimethylallyl-PP + isopentenyl-pPP -> geranyl-PP + PPi  (peroxisome)
   Genes: FDPS
   Evidence: PMID 8188698

16. Geranyltranstransferase, EC 2.5.1.10
   geranyl-PP + isopentenyl-pPP -> farnesyl-PP + PPi  (peroxisome)
   Genes: FDPS
   Evidence: PMID 8188698

17. Isopentenyl-Diphosphate D-Isomerase, EC 5.3.3.2
   isopentenyl-pPP <-> dimethylallyl-PP  (peroxisome)
   Genes: IDI1 or IDI2
   Evidence: PMID 11111079

18. C-3 Sterol Keto Reductase (Zymosterol), EC 1.1.1.270
   H+ + NADPH + 5alpha-cholesta-8,24-dien-3-one -> NADP+ + zymosterol  (endoplasmic reticulum)
   Genes: HSD17B7
   Evidence: PMID 12829805

19. 3-Beta-Hydroxysteroid-Delta (8), Delta (7)-Isomerase, EC 5.3.3.5
   zymosterol -> 5alpha-cholesta-7,24-dien-3beta-ol  (endoplasmic reticulum)
   Genes: EBP
   Evidence: PMID 10391219

20. Lathosterol Oxidase, EC 1.14.19.20
   5alpha-cholesta-7,24-dien-3beta-ol + H+ + NADPH + O2 -> 7-dehydrodesmosterol + 2 H2O + NADP+  (endoplasmic reticulum)
   Genes: SC5D
   Evidence: PMID 10344195

21. 7-Dehydrocholesterol Reductase, EC 1.3.1.21
   7-dehydrodesmosterol + H+ + NADPH -> desmosterol + NADP+  (endoplasmic reticulum)
   Genes: DHCR7
   Evidence: PMID 9465114

22. Desmosterol Reductase, EC 1.3.1.72
   desmosterol + H+ + NADPH -> cholesterol + NADP+  (endoplasmic reticulum)
   Genes: DHCR24
   Evidence: PMID 17015489, 18216769, 6833883, 11229876

23. Lanosterol D24-Reductase, EC 1.3.1.72
   5alpha-cholesta-7,24-dien-3beta-ol + H+ + NADPH -> lathosterol + NADP+  (endoplasmic reticulum)
   Genes: DHCR24
   Evidence: PMID 7946524

24. Lathosterol Oxidase, EC 1.14.19.20
   H+ + lathosterol + NADPH + O2 -> 2 H2O + NADP+ + provitamin D3  (endoplasmic reticulum)
   Genes: SC5D or CYP7A1
   Evidence: PMID 10344195

25. 7-Dehydrocholesterol Reductase, EC 1.3.1.21
   H+ + NADPH + provitamin D3 -> cholesterol + NADP+  (endoplasmic reticulum)
   Genes: DHCR7
   Evidence: PMID 15670717

26. 5Alpha-Cholest-7-En-3Beta-Ol Delta7-Delta8-Isomerase, EC 5.3.3.5
   lathosterol <-> cholestenol  (endoplasmic reticulum)
   Genes: EBP
   Evidence: PMID 10391219, 12133002, 4475632, 5810070

27. Delta24-Sterol Reductase, EC 1.3.1.72
   H+ + NADPH + zymosterol -> cholestenol + NADP+  (endoplasmic reticulum)
   Genes: DHCR24
   Evidence: PMID 12162789, 9291139, 9638657

28. hydroxymethylglutaryl-CoA reductase (Ir), EC 1.1.1.34
   2 H+ + HMG-CoA + 2 NADPH -> (R)-mevalonate + CoA + 2 NADP+  (endoplasmic reticulum)
   Genes: HMGCR
   Evidence: PMID 2991281

29. hydroxymethylglutaryl-CoA lyase, EC 4.1.3.4
   HMG-CoA -> acetoacetate + acetyl-CoA  (peroxisome)
   Genes: HMGCL
   Evidence: PMID 11111079

30. Cytochrome P450 Lanosterol 14-Alpha-Demethylase (NADP), EC 1.14.14.1
   2 H+ + lanosterol + 3 NADPH + 3 O2 -> 4,4-dimethyl-5alpha-cholesta-8,14,24-trien-3beta-ol + formate + 4 H2O + 3 NADP+  (cytosol)
   Genes: CYP4F8
   Evidence: PMID 10405341

31. Squalene Synthase, EC 2.5.1.21
   2 farnesyl-PP + H+ + NADPH -> NADP+ + 2 PPi + squalene  (endoplasmic reticulum)
   Genes: FDFT1
   Evidence: PMID 1318747

32. Squalene Epoxidase, Endoplasmic Reticular (NADP), EC 1.14.14.17
   H+ + NADPH + O2 + squalene -> H2O + NADP+ + squalene 2,3-oxide  (endoplasmic reticulum)
   Genes: SQLE
   Evidence: PMID 1964954

33. Lanosterol Synthase, EC 5.4.99.7
   squalene 2,3-oxide -> lanosterol  (endoplasmic reticulum)
   Genes: LSS
   Evidence: PMID 17925399, 17925400, 18830876, 18830877

34. Lanosterol, NADPH:Oxygen Oxidoreductase (14-Methyl Cleaving), EC 1.14.14.154
   2 H+ + lanosterol + 3 NADPH + 3 O2 -> 4,4-dimethyl-5alpha-cholesta-8,14,24-trien-3beta-ol + formate + 4 H2O + 3 NADP+  (endoplasmic reticulum)
   Genes: CYP51A1
   Evidence: PMID 11969204, 7946524

35. C-14 Sterol Reductase, EC 1.3.1.70
   4,4-dimethyl-5alpha-cholesta-8,14,24-trien-3beta-ol + H+ + NADPH -> 14-demethyllanosterol + NADP+  (endoplasmic reticulum)
   Genes: TM7SF2
   Evidence: PMID 11969204, 16784888, 7946524

36. C-4 Sterol Methyl Oxidase (4, 4-Dimethylzymosterol), EC 1.14.18.9
   14-demethyllanosterol + 3 H+ + 3 NADPH + 3 O2 -> 4alpha-carboxy-4beta-methyl-5alpha-cholesta-8,24-dien-3beta-ol + 4 H2O + 3 NADP+  (endoplasmic reticulum)
   Genes: MSMO1

37. C-3 Sterol Dehydrogenase (4-Methylzymosterol), EC 1.1.1.170
   4alpha-carboxy-4beta-methyl-5alpha-cholesta-8,24-dien-3beta-ol + NADP+ -> 3-keto-4-methylzymosterol + CO2 + H+ + NADPH  (endoplasmic reticulum)
   Genes: NSDHL
   Evidence: PMID 10710235, 14506130

38. Hydroxysteroid (17-Beta) Dehydrogenase 7, EC 1.1.1.270
   3-keto-4-methylzymosterol + H+ + NADPH <-> 4alpha-methylzymosterol + NADP+  (endoplasmic reticulum)
   Genes: HSD17B7
   Evidence: PMID 10544267, 12732193, 12829805

39. C-3 Sterol Dehydrogenase (4-Methylzymosterol), EC 1.1.1.170
   4alpha-carboxy-4beta-methyl-5alpha-cholesta-8,24-dien-3beta-ol + NAD+ -> 3-keto-4-methylzymosterol + CO2 + H+ + NADH  (endoplasmic reticulum)
   Genes: NSDHL
   Evidence: PMID 12829805

40. Farnesyl-Diphosphate:Farnesyl-Diphosphate Farnesyltransferase, EC 2.5.1.21
   2 farnesyl-PP -> PPi + presqualene-PP  (endoplasmic reticulum)
   Genes: FDFT1
   Evidence: PMID 11108725, 1527001, 17180682, 7864626, 8509416

41. Presqualene Diphosphate:Farnesyl-Diphosphate Farnesyltransferase, EC 2.5.1.21
   H+ + NADPH + presqualene-PP -> NADP+ + PPi + squalene  (endoplasmic reticulum)
   Genes: FDFT1
   Evidence: PMID 10449533, 1527001, 7864626, 8509416

42. 7-Dehydrocholesterol Reductase, EC 1.3.1.21
   7-dehydrodesmosterol + H+ + NADPH <-> desmosterol + NADP+  (nucleus)
   Genes: DHCR7
   Evidence: PMID 11111101

43. 3-hydroxyacyl-CoA dehydrogenase (desmosterol), EC 1.1.1.35
   desmosterol + H+ + NADPH -> cholesterol + NADP+  (nucleus)
   Evidence: PMID 11111101

44. Delta14-Sterol Reductase, EC 1.3.1.70
   H+ + NADPH + 4,4-dimethyl-5alpha-cholesta-8,14-dien-3beta-ol <-> 4,4-dimethyl-5alpha-cholesta-8-en-3-beta-ol + NADP+  (endoplasmic reticulum)
   Genes: TM7SF2
   Evidence: PMID 11111101

45. 24,25-dihydrolanosterol to 4,4-Dimethylcholesta-8(9),14-Dien-3Beta-Ol conversion
   3 24,25-dihydrolanosterol + CO2 <-> 2 H2O + 3 4,4-dimethyl-5alpha-cholesta-8,14-dien-3beta-ol + 4 One Carbon Unit  (cytosol)
   Evidence: PMID 11111101

46. lanosterol to 4,4-dimethyl-5alpha-cholesta-8,14,24-trien-3beta-ol conversion
   CO2 + 3 lanosterol -> 3 4,4-dimethyl-5alpha-cholesta-8,14,24-trien-3beta-ol + 2 H2O + 4 One Carbon Unit  (cytosol)
   Evidence: PMID 11111101

47. sterol esterase (1-Gamma-Linolenoyl-Cholesterol), EC 3.1.1.13
   H2O + 1-Gamma-Linolenoyl-Cholesterol, Cholesterol-Ester (18:3, Delta 6, 9, 12) -> cholesterol + gamma-linolenate + H+  (lysosome)
   Genes: LIPA or CEL
   Evidence: PMID 377822

48. Hydrolysis of 1-Linoleoyl-Cholesterol, Cholesterol-Ester (18:2, Delta 9, 12), EC 3.1.1.13
   H2O + 1-Linoleoyl-Cholesterol, Cholesterol-Ester (18:2, Delta 9, 12) -> cholesterol + H+ + linoleate  (lysosome)
   Genes: LIPA or CEL
   Evidence: PMID 377822

49. Hydrolysis of 1-Vaccenoyl-Cholesterol, Cholesterol-Ester (18:1, Delta 11), EC 3.1.1.13
   H2O + 1-Vaccenoyl-Cholesterol, Cholesterol-Ester (18:1, Delta 11) -> cholesterol + cis-vaccenic acid + H+  (lysosome)
   Genes: LIPA or CEL
   Evidence: PMID 377822

50. sterol esterase (Cholesteryl Arachidonate), EC 3.1.1.13
   H2O + Cholesteryl Arachidonate, Cholesterol-Ester (20:4, Delta 5,8,11,14) -> arachidonate + cholesterol + H+  (lysosome)
   Genes: LIPA or CEL
   Evidence: PMID 377822

51. sterol esterase (Cholesteryl Docosahexanoate), EC 3.1.1.13
   H2O + Cholesteryl Docosahexanoate, Cholesterol-Ester (22:6, Delta 4,7,10,13,16,19) -> cholesterol + DHA + H+  (lysosome)
   Genes: LIPA or CEL
   Evidence: PMID 377822

52. mevalonate lactonisation
   (R)-mevalonate + H+ <-> H2O + Mevalonate-Lactone  (cytosol)
   Evidence: PMID 11522061

Genes: HMGCS1, MVD, GGPS1, FDPS, CYP27A1, DHCR24, AACS, HMGCL, HMGCLL1, ACAT2, HMGCR, TM7SF2, NSDHL, HSD17B7, MSMO1, DHCR7, EBP, IDI1, IDI2, CYP4F8, LSS, SC5D, CYP7A1, MVK, PMVK, SQLE, FDFT1, CYP51A1, LIPA, CEL

Subsystem: Cholesterol metabolism